MNXR117319: 3,5-diiodothyronamine 5-deiodinase

Reaction: iodide (MNXM1371248) + 3-iodothyronamine (MNXM6817) + Acceptor (MNXM8975) = a reduced two electron carrier (MNXM36) + 3,5-diiodothyronamine (MNXM9964)
Not balanced or not checked.

The same reaction in each source database:
- MetaCyc RXN-12052: 3,5-diiodothyronamine + a reduced two electron carrier => 3-iodothyronamine + an oxidized electron carrier + iodide + H+
- ModelSEED rxn22358 (3,5-diiodothyronamine 5-deiodinase; RXN-12052.c): 3,5-T2AM + Donor-H2 = H+ + I- + Acceptor + 3-iodothyronamine
- ModelSEED rxn22359 (3,5-diiodothyronamine 5-deiodinase; RXN-12052.e): 3,5-T2AM + Donor-H2 = H+ + I- + Acceptor + 3-iodothyronamine
